CPD-17883 (cpd36997) in ModelSEED biochemistry

formula C39H51N8O12PR2S, charge 0; SMILES *[NH2+][C@@H](COP(=O)([O-])OCC(C)(C)[C@@H](O)C(=O)NCCC(=O)NCCSC(=O)C(C)(C)N[C@@H]1Nc2ccccc2[C@@]1(O)C[C@@H]1C(=O)N[C@@H](C)c2nc3ccccc3c(=O)n21)C(*)=O

Synonyms: a fumiquinazoline F-indoline-3'-ol-2'-2-aminoisobutanoyl-[acp]

MetaCyc CPD-17883

Formed in:
- H2O + ATP + fumiquinazoline F-indoline-3'-ol + CPD-17882 <=> PPi + AMP + 2 H+ + CPD-17883 (rxn48513)
Consumed in:
- CPD-17883 <=> ACP + 11',11'--dimethyl-2'-epi-fumiquinazoline A (rxn46351)